EC 4.1.2.32: trimethylamine-oxide aldolase (BRENDA)
Reaction: Trimethylamine N-oxide = Dimethylamine + formaldehyde
Class: Lyases > Carbon-carbon lyases > Aldehyde-lyases
Synonyms: Trimethylamine N-oxide demethylase, Trimethylamine N-oxide aldolase, Trimethylamine N-oxide formaldehyde-lyase, TMAO demethylase, trimethylamine oxide aldolase, TMAOase, trimethylamine-N-oxide demethylase
KEGG pathways: Methane metabolism; Microbial metabolism in diverse environments
MetaCyc pathways: trimethylamine degradation

Protein:
- Aminobacter aminovorans, Brosme brosme, Gadus morhua, Lota lota, Melanogrammus aeglefinus, Merlangius merlangus, Molva dypterygia, Molva molva, Pollachius pollachius, Pollachius virens, Dosidicus gigas [Large 1979, Nielsen 2004, Fu 2006]
- PM 6; Bacillus sp. (in: Bacteria), Bacillus sp. (in: Bacteria) PM 6 [Myers 1971]
- Pseudomonas aminovorans NCIB 9039; Aminobacter aminovorans [Boulton 1979]
- no activity in adductor muscle; no activity in Pecten maximus [Nielsen 2004]
- no activity in mantle; no activity in Loligo forbesi [Nielsen 2004]
- no activity in tail; no activity in Nephrops norvegicus, no activity in Pandalus borealis, no activity in Penaeus monodon [Nielsen 2004]
- no activity in white muscle; no activity in Anarhichas lupus, no activity in Hippoglossus hippoglossus, no activity in Limanda limanda, no activity in Oncorhynchus mykiss, no activity in Platichthys flesus, no activity in Pleuronectes platessa, no activity in Scomber scombrus, no activity in Sebastes marinus, no activity in Squalus acanthias [Nielsen 2004]
- no activity in white muscle and jar; no activity in Lophius piscatorius [Nielsen 2004]
- red hake; Urophycis chuss [Parkin 1986a, Parkin 1986b]
- saithe; Pollachius virens [Nielsen 2000]

Reaction and mechanism:
- trimethylamine N-oxide = dimethylamine + formaldehyde (non-oxidative, non-hydrolytic cleavage); Aminobacter aminovorans [Large 1979]

Natural substrates and products:
- enzyme is present in cells grown on methylamine, dimethylamine, trimethylamine and trimethyl N-oxide and is induced before growth begins when succinate-grown Pseudomonas aminovorans is transferred to an amine growth medium; Aminobacter aminovorans [Large 1979]
- the accumulation of formaldehyde and the resulting deterioration of seafood products during frozen storage are primarily caused by the enzymatic activity of trimethylamine oxide aldolase; Gadus morhua, Pollachius virens, Molva molva, Molva dypterygia, Brosme brosme, Merlangius merlangus, Lota lota, Melanogrammus aeglefinus, Pollachius pollachius [Nielsen 2004]
- Trimethylamine N-oxide -> Dimethylamine + formaldehyde; Pollachius virens [Nielsen 2000]

Substrates and products:
- (+)-Propoxyphene N-oxide -> ? (5% of the activity with trimethylamine N-oxide); Bacillus sp. (in: Bacteria), Bacillus sp. (in: Bacteria) PM 6 [Myers 1971]
- Benzyldimethylamine N-oxide -> ? (5% of the activity with trimethylamine N-oxide); Bacillus sp. (in: Bacteria), Bacillus sp. (in: Bacteria) PM 6 [Myers 1971]
- Benzyldimethylamine N-oxide -> ? (50% of the activity with trimethylamine N-oxide); Aminobacter aminovorans [Large 1979]
- Chlorpromazine N-oxide -> ? (5% of the activity with trimethylamine N-oxide); Bacillus sp. (in: Bacteria), Bacillus sp. (in: Bacteria) PM 6 [Myers 1971]
- Trimethylamine N-oxide -> Dimethylamine + formaldehyde; Aminobacter aminovorans, Urophycis chuss, Dosidicus gigas [Large 1979, Boulton 1979, Parkin 1986a, Parkin 1986b, Fu 2006]
- Trimethylamine N-oxide -> Dimethylamine + formaldehyde (anaerobic conditions); Bacillus sp. (in: Bacteria), Bacillus sp. (in: Bacteria) PM 6 [Myers 1971]

Cofactors:
- ascorbate (cofactor system composed of Fe2+, cysteine and/or ascorbate functions under aerobic and anaerobic conditions, a second cofactor system with NADH/FMN requires anaerobic conditions); Urophycis chuss [Parkin 1986a, Parkin 1986b]
- FMN (cofactor system NADH/FMN requires anaerobic conditions, a second cofactor system composed of Fe2+, cysteine and/or ascorbate under aerobic or anaerobic conditions); Urophycis chuss [Parkin 1986a, Parkin 1986b]
- NADH (cofactor system NADH/FMN requires anaerobic conditions, a second cofactor system composed of Fe2+, cysteine and/or ascorbate under aerobic or anaerobic conditions); Urophycis chuss [Parkin 1986a, Parkin 1986b]

Metals and ions:
- not affected by Fe2+; Dosidicus gigas [Fu 2006]
- Ca2+ (10 mM, 20.5% increase of activity); Dosidicus gigas [Fu 2006]
- Fe2+ (cofactor system composed of Fe2+, cysteine and/or ascorbate functions under aerobic and anaerobic conditions, a second cofactor system with NADH/FMN requires anaerobic conditions); Urophycis chuss [Parkin 1986a, Parkin 1986b]
- Fe2+ (no activity when Fe2+ is replaced by the Cl-salts of Ca2+, Mn2+, Mg2+, Ni2+, Zn2+, or Co2+ for the ascorbate, cysteine, and Fe2+ cofactor system); Urophycis chuss [Parkin 1986a]
- Fe2+ (strongly stimulates); Bacillus sp. (in: Bacteria) [Myers 1971]
- Mg2+ (10 mM, 28.8% increase of activity); Dosidicus gigas [Fu 2006]

Activators (+):
- antagonistic relationship between two cofactor systems, implying competition for a single site; Urophycis chuss [Parkin 1986a]
- cysteine (cofactor system composed of Fe2+, cysteine and/or ascorbate functions under aerobic and anaerobic conditions, a second cofactor system with NADH/FMN requires anaerobic conditions); Urophycis chuss [Parkin 1986a, Parkin 1986b]
- dithiothreitol (1 mM, 17.9% increase of activity); Dosidicus gigas [Fu 2006]
- EDTA (10 mM, 94.2% increase of activity); Dosidicus gigas [Fu 2006]
- glutathione (strongly stimulates); Bacillus sp. (in: Bacteria) [Myers 1971]
- L-ascorbate (strongly stimutates); Bacillus sp. (in: Bacteria) [Myers 1971]
- Na2SO3 (10 mM, 97.4% increase of activity); Dosidicus gigas [Fu 2006]
- NADH (0.4 mM, 41.7% increase of activity); Dosidicus gigas [Fu 2006]

Inhibitors (-):
- overview; Urophycis chuss [Parkin 1986a, Parkin 1986b]
- acetate (97.1% inhibition at 10 mM); Dosidicus gigas [Fu 2006]
- ascorbate (activity stimulated by NADH and FMN (anaerobic) is inhibited by 40%); Urophycis chuss [Parkin 1986a]
- cyanide (K-salt of inhibits both cofactor systems by 75%); Urophycis chuss [Parkin 1986a]
- cyanide (active at 0.001 mM); Aminobacter aminovorans [Large 1979]
- FeCl2 (activity stimulated by NADH and FMN (anaerobic) is inhibited by 95% in the presence of 0.2 mM FeCl2, inhibition cannot be relieved by the presence of EDTA. Activity stimulated by ascorbate is inhibited by 94% in the presence of 0.2 mM FeCl2); Urophycis chuss [Parkin 1986a]
- FMN (30% inhibition in the presence of Fe2+, cysteine, and ascorbate); Urophycis chuss [Parkin 1986a]
- iodoacetamide (pre-incubation results in 25% loss of activity in both cofactor systems); Urophycis chuss [Parkin 1986a]
- mercaptoethanol (96% inhibition at concentration of 20 mM); Urophycis chuss [Parkin 1986b]
- Mercurials (active at 0.001 mM); Aminobacter aminovorans [Large 1979]
- NaN3 (100% inhibition of NADH/FMN cofactor system (anaerobic conditions), 40% inhibition of the ascorbate/cysteine/Fe2+ cofactor system under anaerobic conditions); Urophycis chuss [Parkin 1986a]
- phytic acid (95.6% inhibition at 10 mM); Dosidicus gigas [Fu 2006]
- Proadifen hydrochloride (i.e. SKF 525-A, , competitive); Bacillus sp. (in: Bacteria) [Myers 1971]
- tea polyphenol (98.6% inhibition at 10 mM); Dosidicus gigas [Fu 2006]
- Triethylamine N-oxide; Aminobacter aminovorans [Large 1979]
- trimethylamine; Urophycis chuss [Parkin 1986a]
- trimethylamine (non-competitive); Bacillus sp. (in: Bacteria) [Myers 1971]
- Urea (about 100% inhibition at concentration of 4 mM); Urophycis chuss [Parkin 1986b]

KM:
- 140 mM for Benzyldimethylamine N-oxide; Aminobacter aminovorans [Large 1979]
- 2 mM for Trimethylamine N-oxide; Aminobacter aminovorans [Large 1979]
- 2.7 mM for Trimethylamine N-oxide (catalyzed aerobically in presence of Fe2+ (0.2 mM), ascorbate (2 mM), and cysteine (2 mM)); Urophycis chuss [Parkin 1986a]
- 2.85 mM for Trimethylamine N-oxide; Bacillus sp. (in: Bacteria) [Myers 1971]
- 21 mM for Trimethylamine N-oxide (catalyzed anaerobically in presence of FMN (0.1 mM) and NADH (0.4 mM)); Urophycis chuss [Parkin 1986a]
- 26.2 mM for Trimethylamine N-oxide (in 100 mM Tris-acetate (pH 7.0), 2 mM cysteine, 2 mM ascorbate, and 0.2 mM FeCl2, at 50°C); Dosidicus gigas [Fu 2006]

Specific activity:
- specific activity is much higher in ultrasonic extracts of Pseudomonas aminovorans grown on methylamine than in cells grown on trimethylamine and trimethylamine N-oxide, low activity in trimethylamine and trimethylamine N-oxide grown cells is due to the presence of an inactivating factor. The inactivating factor is absent from methylamine-grown cells; Aminobacter aminovorans [Boulton 1979]
- 0.19 µmol/min/mg (cell extract, at 50°C); Dosidicus gigas [Fu 2006]
- 159 µmol/min/mg (after 839fold purification, at 50°C); Dosidicus gigas [Fu 2006]

Localisation:
- microsome; Urophycis chuss [Parkin 1986a, Parkin 1986b]

Source tissue:
- muscle; Urophycis chuss [Parkin 1986a, Parkin 1986b]
- muscle (white); Gadus morhua, Pollachius virens, Molva molva, Molva dypterygia, Brosme brosme, Merlangius merlangus, Lota lota, Melanogrammus aeglefinus, Pollachius pollachius [Nielsen 2004]
- spleen; Gadus morhua, Molva molva, Brosme brosme, Merlangius merlangus, Melanogrammus aeglefinus, Pollachius pollachius [Nielsen 2004]

Subunits:
- monomer (1* 37000, SDS-PAGE); Bacillus sp. (in: Bacteria) [Myers 1971]

Molecular weight:
- 17500 Da (SDS-PAGE); Dosidicus gigas [Fu 2006]
- 17700 Da (gel filtration); Dosidicus gigas [Fu 2006]
- 36000-47000 Da (sedimentation equilibrium centrifugation); Bacillus sp. (in: Bacteria) [Myers 1971]
- 50000 Da (gel filtration); Bacillus sp. (in: Bacteria) [Myers 1971]

pH optimum:
- 4.5 (assay at); Pollachius virens [Nielsen 2000]
- 6; Aminobacter aminovorans [Large 1979]
- 7; Dosidicus gigas [Fu 2006]
- 7.5; Bacillus sp. (in: Bacteria) [Myers 1971]

pH range:
- 3-7 (practically inactive outside this pH range); Pollachius virens [Nielsen 2000]
- 4.5-5 (90-100% activity); Pollachius virens [Nielsen 2000]
- 5-7.5 (pH 5.0: about 75% of maximal activity, pH 7.5: about 75% of maximal activity); Aminobacter aminovorans [Large 1979]
- 7-9; Dosidicus gigas [Fu 2006]

Temperature optimum:
- 25 °C (assay at); Aminobacter aminovorans, Pollachius virens [Large 1979, Nielsen 2000]
- 55 °C; Dosidicus gigas [Fu 2006]

Thermal stability:
- 100 °C (heating for 5 min deactivates partial purified fraction); Urophycis chuss [Parkin 1986a, Parkin 1986b]
- 40 °C (activity generated by both cofactor systems is lost); Urophycis chuss [Parkin 1986a]

Stability:
- enzyme is unstable when purified more than about 5-fold; Aminobacter aminovorans [Large 1979]
- exposure of the enzyme for 30 min at 0°C to buffers of pH values in the region 4 to 9 does not result in loss of activity followed by adjustment of the pH 6.0; Aminobacter aminovorans [Large 1979]
- inclusion of mercaptoethanol, EDTA and PMSF in the preparative buffers enhance yield and stability of microsomal activity; Urophycis chuss [Parkin 1986a]
- trimethylamine-grown Pseudomonas aminovorans enzyme is more labile at 40°C than enzyme from methylamine-grown bacteria in French press extracts; Aminobacter aminovorans [Large 1979]

Purification:
- diethylaminoethyl-cellulose chromatography and Sephacryl S-300 gel filtration; Dosidicus gigas [Fu 2006]
- partial; Aminobacter aminovorans, Urophycis chuss [Large 1979, Boulton 1979, Parkin 1986b]

Names used:
- TMAOase; Gadus morhua, Pollachius virens, Molva molva, Molva dypterygia, Brosme brosme, Merlangius merlangus, Lota lota, Melanogrammus aeglefinus, Pollachius pollachius, Dosidicus gigas [Nielsen 2004, Fu 2006]
- trimethylamine oxide aldolase; Gadus morhua, Pollachius virens, Molva molva, Molva dypterygia, Brosme brosme, Merlangius merlangus, Lota lota, Melanogrammus aeglefinus, Pollachius pollachius [Nielsen 2004]
- trimethylamine-N-oxide demethylase; Dosidicus gigas [Fu 2006]

References:
[Large 1979] Large, P.J. Non-oxidative demethylation of trimethylamine N-oxide by Pseudomonas aminovorans (1979), FEBS Lett., 18, 297-300.
[Boulton 1979] Boulton, C.A.; Large, P.J. Inactivation of trimethylamine N-oxide aldolase (demethylase) during preparation of bacterial extracts (1979), FEMS Microbiol. Lett., 5, 159-162.
[Myers 1971] Myers, P.A.; Zatman, L.J. The metabolism of trimethylamine N-oxide by Bacillus PM 6 (1971), Biochem. J., 121, 10P.
[Parkin 1986a] Parkin, K.L.; Hultin, H.O. Characterisation of trimethylamine-N-oxide (TMAO) demethylase activity from fish muscle microsomes (1986), J. Biochem., 100, 77-86.
[Parkin 1986b] Parkin, K.L.; Hultin, H.O. Partial purification of trimethyl-N-oxide (TMAO) demethylase from crude fish muscle microsomes by detergents (1986), J. Biochem., 100, 87-97.
[Nielsen 2000] Nielsen, M.K.; Havemeister, W.; Rehbein, H.; Sotelo, C.G.; Jorgensen, B.M. A sensitive trimethylamine-N-oxide aldolase assay in two steps without deproteinisation. (2000), J. Sci. Food Agric., 80, 197-200.
[Nielsen 2004] Nielsen, M.K.; Jorgensen, B.M. Quantitative relationship between trimethylamine oxide aldolase activity and formaldehyde accumulation in white muscle from gadiform fish during frozen storage (2004), J. Agric. Food Chem., 52, 3814-3822.
[Fu 2006] Fu, X.Y.; Xue, C.H.; Miao, B.C.; Liang, J.N.; Li, Z.J.; Cui, F.X. Purification and characterization of trimethylamine-N-oxide demethylase from jumbo squid (Dosidicus gigas) (2006), J. Agric. Food Chem., 54, 968-972.